Organism: Marinobacter sp. ELB17
Source: RegPrecise 3
Regulator type: Transcription factor
Regulation mode: repressor (activator)
Size: 7 genes in 4 operons
Method: comparative genomics reconstruction; positions are relative to the first gene's start codon

Regulated operons:
Operon edd
  Site: GTAGTAAATGTA at -125 (score -0.8)
  edd (MELB17_08933): Phosphogluconate dehydratase (EC 4.2.1.12)
Operon hexR
  Site: GTAGTAATTTTA at -149 (score -0.8)
  hexR (MELB17_08903): Central carbohydrate metabolism transcription regulator HexR, RpiR family
Operon gapA-pykA
  Site: TACATTTACTAC at -58 (score 5.2)
  gapA (MELB17_08928): NAD-dependent glyceraldehyde-3-phosphate dehydrogenase (EC 1.2.1.12)
  pykA (MELB17_08923): Pyruvate kinase (EC 2.7.1.40)
Operon zwf-pgl-eda
  Site: TAAAATTACTAC at -13 (score 5.5)
  zwf (MELB17_08908): Glucose-6-phosphate 1-dehydrogenase (EC 1.1.1.49)
  pgl (MELB17_08913): 6-phosphogluconolactonase (EC 3.1.1.31), eukaryotic type
  eda (MELB17_08918): 4-Hydroxy-2-oxoglutarate aldolase (EC 4.1.3.16) / 2-dehydro-3-deoxyphosphogluconate aldolase (EC 4.1.2.14)

Regulon: HexR2 regulon
Biological process: Central carbohydrate metabolism
Effector: 2-keto-3-deoxy-6-phosphogluconate
Regulator family: RpiR
Regulator locus tag: MELB17_08903
Regulog: HexR2 - Oceanospirillales/Alteromonadales
